MNXR161409: Phospholipid: diacylglycerol acyltransferase (16:1(9Z)/14:0/18:3(6Z,9Z,12Z))

Reaction: 1,2-Diacyl-sn-glycerol(16:1(9Z)/14:0) (MNXM1091519) + Phosphatidylcholine(18:1(9Z)/18:3(6Z,9Z,12Z)) (MNXM1093768) = 1-18:1(9Z)-2-lysophosphatidylcholine (MNXM1091652) + Triacylglycerol (16:1(9Z)/14:0/18:3(6Z,9Z,12Z)) (MNXM1094189)
Not balanced or not checked.
Compounds:
- 1,2-Diacyl-sn-glycerol(16:1(9Z)/14:0) (MNXM1091519; biggM:12dgr1619Z140)
- Phosphatidylcholine(18:1(9Z)/18:3(6Z,9Z,12Z)) (MNXM1093768; biggM:pc1819Z183n6)
- 1-18:1(9Z)-2-lysophosphatidylcholine (MNXM1091652; biggM:1agpc181)
- Triacylglycerol (16:1(9Z)/14:0/18:3(6Z,9Z,12Z)) (MNXM1094189; biggM:tag1619Z140183n6)

The same reaction in each source database:
- BiGG PLDAGAT_HDE_MYRS_GLNA_PC_6_c (Phospholipid: diacylglycerol acyltransferase (16:1(9Z)/14:0/18:3(6Z,9Z,12Z))): 1-18:1(9Z)-2-lysophosphatidylcholine + Triacylglycerol (16:1(9Z)/14:0/18:3(6Z,9Z,12Z)) = 1,2-Diacyl-sn-glycerol(16:1(9Z)/14:0) + Phosphatidylcholine(18:1(9Z)/18:3(6Z,9Z,12Z))
